Adenosylhopane + H2O <=> Ribosylhopane + Adenine
KEGG reaction R11113

[Equation]
Adenosylhopane + H2O <=> Ribosylhopane + Adenine

[Compounds]
* H2O (C00001, H2O)
* Adenine (C00147, C5H5N5)
* Adenosylhopane (C21117, C40H63N5O3)
* Ribosylhopane (C21118, C35H60O4)
